Metabolic Pathways of Flavonoids
Metabolite and Transcriptome Profiling Analysis Provides New Insights into the Distinctive Effects of Exogenous Melatonin on Flavonoids Biosynthesis in Rosa rugosa. Yong Xu, et al. Int J Mol Sci. 2024 Sep;25(17). PMC11395435, F5

Schematic Diagram of Metabolic Pathways of Flavonoids. Transcriptome data were utilized to analyze the expression levels of structural genes. Different colored boxes indicate changes in gene expression levels. The enzymes are abbreviated as follows: PAL, phenylalanine ammonia-lyase; C4H, cinnamate-4-hydroxylase; 4CL, 4-coumarate: coenzyme A ligase; CHS, chalcone synthase; CHI, chalcone isomerase; IFS, isoflavone synthase; FNS, flavone synthase; F3H, flavanone-3-hydroxylase; F3′H, flavonoid 3′-hydroxylase; F3′5 ′H, flavonoid 3′,5′-hydroxylase; FLS, flavonol synthase; LAR, leucoanthocyanidin reductase; DFR, dihydroflavonol 4-reductase; ANS, anthocyanin synthase; ANR, anthocyanidin reductase; BZ1, bronze 1. Asterisks denote statistically significant differences (* p < 0.05)
